Pectin degradation in Shigella flexneri

Class: Glycan metabolism

Sub-pathway: 2-dehydro-3-deoxy-D-gluconate from pectin
Step 4 of 5: 4-deoxy-L-threo-5-hexosulose-uronate ketol-isomerase, gene kduI (SF2853), UniProt Q83QB2, EC 5.3.1.17
  5-dehydro-4-deoxy-D-glucuronate = 3-deoxy-D-glycero-2,5-hexodiulosonate [RHEA:23896]
  Cofactors: Zn(2+)
  Function: Catalyzes the isomerization of 5-dehydro-4-deoxy-D-glucuronate to 3-deoxy-D-glycero-2,5-hexodiulosonate.
  Evidence for the pathway: by sequence model
